Pathway figure: A Putative Model of Central Carbon and Energy Metabolism in Tomato GTs.A type VI glandular cell with its plasma membrane as a black line
Paper: Multi-Omics of Tomato Glandular Trichomes Reveals Distinct Features of Central Carbon Metabolism Supporting High Productivity of Specialized Metabolites. Gerd U. Balcke, et al. Plant Cell. 2017 May;29(5):960-983. PMC5466034, F10
Candidate Homo sapiens genes, from OCR of the figure and alias matching: KLHL27, C6, MAL, CIT

Caption: A Putative Model of Central Carbon and Energy Metabolism in Tomato GTs.A type VI glandular cell with its plasma membrane as a black line. The three main compartments involved (chloroplast, cytosol, and mitochondria) are indicated in blue. The yellow star represents the sun, which emits light of photosynthetically active wavelengths (λ). These allow the photosystems in thylakoid membranes (represented by stacks of green horizontal bars) to produce chemical energy (ATP) and reducing power (NADPH). Photosynthesis and metabolic activity are accompanied by the production of , which are detoxified by and glutathione. CO2 is in red in reactions where it is released and in green in reactions where it is fixed. Black arrows between metabolites represent either metabolic pathways or reactions that are discussed in detail in the main text. AcCoA, acetyl-CoA; C6, hexose; CIT, citrate; DMAPP, dimethylallyl diphosphate; GA3P, glyceraldehyde-3-phosphate; IPP, isopentenyl diphosphate; MAL, malate; OA, oxaloacetate; OPP, oxidative pentose phosphate pathway; Rib5P, ribulose-5-phosphate.
